Spdef (MGI:MGI:1353422)
Organism: Mus musculus
Type: Gene Ontology causal activity model

Annotated activities:
- Spdef acts causally upstream of or within positive regulation of transcription by RNA polymerase II (input Spink4) [mutant phenotype: PMID 19549527]
- Spdef acts causally upstream of or within positive regulation of transcription by RNA polymerase II (input Klk1) [mutant phenotype: PMID 19549527]
- Spdef acts causally upstream of or within intestinal epithelial cell development (occurs in large intestine epithelium; results in development of paneth cell) [mutant phenotype: PMID 19549527]
- Spdef acts causally upstream of or within negative regulation of transcription by RNA polymerase II (occurs in colon; input Mmp7) [mutant phenotype: PMID 19549527]
- Spdef acts causally upstream of or within positive regulation of transcription by RNA polymerase II (input Ccl6) [mutant phenotype: PMID 19549527]
- Spdef acts causally upstream of or within intestinal epithelial cell development (occurs in large intestine epithelium; results in development of goblet cell) [mutant phenotype: PMID 19549527]
- Spdef acts causally upstream of or within negative regulation of cell fate commitment [mutant phenotype: PMID 19759516]
- Spdef acts causally upstream of or within intestinal epithelial cell development (occurs in small intestine epithelium; results in development of paneth cell) [mutant phenotype: PMID 19549527]
- Spdef acts causally upstream of or within negative regulation of transcription by RNA polymerase II (occurs in colon; input Ang4) [mutant phenotype: PMID 19549527]
- Spdef acts causally upstream of or within positive regulation of transcription by RNA polymerase II (input Creb3l4) [mutant phenotype: PMID 19549527]
- Spdef acts causally upstream of or within positive regulation of transcription by RNA polymerase II (input Hgfac) [mutant phenotype: PMID 19549527]
- Spdef acts causally upstream of or within negative regulation of transcription by RNA polymerase II (occurs in goblet cell; occurs in small intestine epithelium; input Mmp7) [mutant phenotype: PMID 19549527]
- Spdef acts causally upstream of or within positive regulation of transcription by RNA polymerase II (input Agr2) [genetic interaction: PMID 19759516]
- Spdef acts causally upstream of or within positive regulation of transcription by RNA polymerase II (input Tpsg1) [mutant phenotype: PMID 19549527]
- Spdef acts causally upstream of or within negative regulation of transcription by RNA polymerase II (occurs in goblet cell; occurs in small intestine epithelium; input Ang4) [mutant phenotype: PMID 19549527]
- Spdef acts causally upstream of or within intestinal epithelial cell development (occurs in small intestine epithelium; results in development of goblet cell) [mutant phenotype: PMID 19549527]
- Spdef acts causally upstream of or within negative regulation of transcription by RNA polymerase II (occurs in respiratory system epithelium; occurs in epithelial cell; input Nkx2-1) [direct assay: PMID 19759516]
- Spdef acts causally upstream of or within positive regulation of cell fate commitment [mutant phenotype: PMID 19759516]
- Spdef acts causally upstream of or within negative regulation of transcription by RNA polymerase II (occurs in epithelial cell; occurs in respiratory system epithelium; input Foxa2) [direct assay: PMID 19759516]
- Spdef acts causally upstream of or within positive regulation of transcription by RNA polymerase II (input Spdef) [direct assay: PMID 19759516]
- Spdef acts causally upstream of or within positive regulation of transcription by RNA polymerase II (input Muc2) [mutant phenotype: PMID 19549527]
- Spdef acts causally upstream of or within positive regulation of transcription by RNA polymerase II (input Ptger3) [direct assay: PMID 19759516]
- Spdef acts causally upstream of or within positive regulation of transcription by RNA polymerase II (input Gcnt3) [direct assay: PMID 19759516]
- Spdef acts causally upstream of or within positive regulation of transcription by RNA polymerase II (input Defa21) [mutant phenotype: PMID 19549527]
- Spdef acts causally upstream of or within positive regulation of transcription by RNA polymerase II (input Sox17) [genetic interaction: PMID 17347682]
- Spdef acts causally upstream of or within positive regulation of transcription by RNA polymerase II (input Ang4) [mutant phenotype: PMID 19549527]
- Spdef acts causally upstream of or within positive regulation of transcription by RNA polymerase II (input Scgb1a1) [genetic interaction: PMID 17347682]
- Spdef acts causally upstream of or within positive regulation of transcription by RNA polymerase II (input Foxj1) [genetic interaction: PMID 17347682]
- Spdef acts causally upstream of or within positive regulation of transcription by RNA polymerase II (input Clca3a1) [direct assay: PMID 19759516]
- Spdef acts causally upstream of or within positive regulation of transcription by RNA polymerase II (input Sftpa1) [direct assay, genetic interaction: PMID 17347682]
- Spdef acts causally upstream of or within lung goblet cell differentiation (occurs in lung epithelium; results in acquisition of features of goblet cell) [direct assay: PMID 17347682]
- Spdef acts causally upstream of or within positive regulation of transcription by RNA polymerase II (input Mmp7) [mutant phenotype: PMID 19549527]
- Spdef acts causally upstream of or within positive regulation of transcription by RNA polymerase II (input Nupr1) [mutant phenotype: PMID 19549527]
- Spdef acts causally upstream of or within positive regulation of transcription by RNA polymerase II (input Muc16) [direct assay: PMID 19759516]
Other statements:
- Spdef (located in nucleus (part of bronchus epithelium; part of epithelial cell)) [direct assay: PMID 17347682]
- Spdef (located in nucleus (part of colon)) [direct assay: PMID 17347682]
- Spdef (located in nucleus (part of epithelial cell; part of trachea gland)) [direct assay: PMID 17347682]
- Spdef (located in nucleus (part of oviduct)) [direct assay: PMID 17347682]
- Spdef (located in nucleus (part of prostate gland)) [direct assay: PMID 17347682]
- Spdef (located in nucleus (part of seminal vesicle)) [direct assay: PMID 17347682]
- Spdef (located in nucleus (part of trachea epithelium; part of epithelial cell)) [direct assay: PMID 17347682]